Network: EBV BGLF4 to IFN signaling pathway
KEGG network element N00473, Homo sapiens
Type: Pathogen

## Definition
BGLF4 -| (STAT1+STAT2+IRF9)

## Steps
1. BGLF4 inhibits (STAT1+STAT2+IRF9).

## Perturbants
K19455 (BGLF4)  BGLF4; EBV serine/threonine-protein kinase BGLF4

## Genes
STAT1; signal transducer and activator of transcription 1 (GeneID 6772)
STAT2; signal transducer and activator of transcription 2 (GeneID 6773)
IRF9; interferon regulatory factor 9 (GeneID 10379)

## Network maps
TLR signaling (nt06517)
Epstein-Barr virus (EBV) (nt06165)

## Pathways
Epstein-Barr virus infection (hsa05169)

## Diseases
Burkitt lymphoma (H00008)
Hodgkin lymphoma (H00007)
Nasopharyngeal cancer (H00054)

## References
Ning S. Innate immune modulation in EBV infection. Herpesviridae 2:1 (2011) doi:10.1186/2042-4280-2-1
Melchjorsen J. Learning from the messengers: innate sensing of viruses and cytokine regulation of immunity - clues for treatments and vaccines. Viruses 5:470-527 (2013) doi:10.3390/v5020470
Wang JT et al. Epstein-Barr virus BGLF4 kinase suppresses the interferon regulatory factor 3 signaling pathway. J Virol 83:1856-69 (2009) doi:10.1128/JVI.01099-08
